Lipoprotein biosynthesis (diacylglyceryl transfer) in Prochlorococcus marinus subsp. pastoris (strain CCMP1986 / NIES-2087 / MED4)

Class: Protein modification

Member: Phosphatidylglycerol--prolipoprotein diacylglyceryl transferase, gene lgt (PMM0460), UniProt Q7V2L6, EC 2.5.1.145
  L-cysteinyl-[prolipoprotein] + a 1,2-diacyl-sn-glycero-3-phospho-(1'-sn-glycerol) = an S-1,2-diacyl-sn-glyceryl-L-cysteinyl-[prolipoprotein] + sn-glycerol 1-phosphate + H(+) [RHEA:56712]
  Location: Cell inner membrane; Multi-pass membrane protein
  Evidence for the pathway: by sequence model
